Complex: dREAM-like complex
Species: Homo sapiens
Database: CORUM
Description: dREAM-like complex containing RBL2 (p130) and E2F4 exists in quiescent cells and dissociates in S phase when LIN9, LIN37, LIN52, and LIN54 form a subcomplex that binds to B-MYB (MYBL2). The expressionof a majority of dREAM-like complex target genes was significantly higher in cycling cells compared to G0-arrested cells. The complex alternatively contains E2F4 or E2F5 and DP1 or DP2.
Functions: regulation of cell cycle
Cell line: T98G cells
Purification: coimmunoprecipitation
Reference: PMID 17531812

Subunits (8):
- E2F4 (E2F transcription factor 4): Transcription factor E2F4
- LIN37 (lin-37 DREAM MuvB core complex component): Protein lin-37 homolog
- LIN52 (lin-52 DREAM MuvB core complex component): Protein lin-52 homolog
- LIN54 (lin-54 DREAM MuvB core complex component): Protein lin-54 homolog
- LIN9 (lin-9 DREAM MuvB core complex component): Protein lin-9 homolog
- RBBP4 (RB binding protein 4, chromatin remodeling factor): Histone-binding protein RBBP4
- RBL2 (RB transcriptional corepressor like 2): Retinoblastoma-like protein 2
- TFDP1 (transcription factor Dp-1): Transcription factor Dp-1
